Pathway figure: Integrated Framework of “Spatial Identification-Signal Modeling-Precision Intervention”
Paper: Atlas-Guided Nanocarrier Strategies Targeting Spatial NTRK2/MAPK Signaling in EGFR-TKI-Resistant Niches of Esophageal Squamous Cell Carcinoma. Xiusen Zhang, et al. Pharmaceutics. 2026 Feb;18(2). PMC12944126, F2

Caption: Integrated Framework of “Spatial Identification-Signal Modeling-Precision Intervention”. Created with BioRender.com. T, J. (2025) https://BioRender.com/xride4s. Note: Compared with conventional models centered on genetic mutations or single-pathway regulation, this framework introduces a three-step process consisting of spatial topology recognition → NTRK2/MAPK hub localization → closed-loop nanointervention. By applying spatial omics to identify heterogeneous tumor regions (such as CSC-enriched zones, MAPK “hot islands,” and immunologically cold regions), the framework integrates signal pathway modeling with AI-driven node prioritization to pinpoint key regulatory hubs. This facilitates target identification, precision delivery of responsive nanomedicines, and microenvironmental modulation, establishing a spatially targeted intervention strategy for EGFR-TKI resistance in esophageal cancer
